Organism: Homo sapiens

Regulation collected from pathway and interaction resources:
ATR (Serine/threonine-protein kinase ATR) activates (majority of sources) or inhibits [this gene product] [ACSN, PhosphoSite, REACH, RLIMS-P, SIGNOR, SPIKE, Sparser, iPTMnet; PMID 11877377, 15459660, 15798197, 17102137, 17116885, 17296725, 17384638, 17582221, 18677104, 19282663, 19622404, 19793801, 19793861, 19841479, 23873943, 24150942, 24553113, 27908669, 32971328, 21558276]
PRKDC (DNA-dependent protein kinase catalytic subunit) acts on [this gene product] [ACSN; PMID 15703371, 16697054, 19346677, 19473888, 19772495, 19793861, 19808869, 19841479, 19847258, 20691907, 21175350, 21300785, 21376743]
ATM (Serine-protein kinase ATM) activates [this gene product] [ACSN, SPIKE; PMID 11877377, 12607003, 15459660, 15964794, 16163361, 17303408, 19793861, 19841479, 23847781, 21558276]
RPA1+RPA2+RPA3 complex activates [this gene product] [SPIKE; PMID 19793862, 19793863]
Signalling regulators without a cited paper, each activates [this gene product]: NEK3 [Wang]
E2F4 (Transcription factor E2F4) regulates transcription of [this gene product] [HTRIdb; PMID 17531812]
Phosphorylation at Ser652 by ATR [PhosphoSite, REACH, RLIMS-P, SIGNOR, Sparser; PMID 23873943, 24553113, 27908669, 32971328]
Binding partners, no direction known: RPA2 [BioGRID, HINT, IntAct, Lit-BM-17, SPIKE; PMID 24910198, 32528060, 24126761, 24332808, 19793862]

Intercellular roles and location: intracellular

Target: SMARCAL1
Identifier: Q9NZC9
Protein name: SNF2 related chromatin remodeling annealing helicase 1